citrullinase
EC 3.5.1.20
Class: Hydrolases > Acting on carbon-nitrogen bonds, other than peptide bonds > In linear amides
Systematic name: L-citrulline N5-carbamoyldihydrolase
Also called: citrulline ureidase; citrulline hydrolase; L-citrulline 5-N-carbamoyldihydrolase

## Reaction
* L-citrulline + H2O = L-ornithine + CO2 + NH3

## Reactions in KEGG
* Amide + H2O <=> Carboxylate + Ammonia (R06134)
* L-Citrulline + H2O <=> L-Ornithine + CO2 + Ammonia (R00665)

## Substrates
* L-citrulline; H2O

## Products
* L-ornithine; CO2; NH3

## History
* EC 3.5.1.20 created 1972

## References
* Hill DL and Chambers P. The biosynthesis of proline by Tetrahymena pyriformis. Biochim Biophys Acta 148:435-47 (1967) PMID:6075416
